EC 2.7.7.52: RNA uridylyltransferase (BRENDA) (part 2 of 3)
Reaction: UTP + RNAn = diphosphate + RNAn+1

Protein in Homo sapiens: studied in [Andrews 1986, Chung 2016, Xu 2016]; an unspecific enzyme form and an enzyme form specific for U6 sn-RNA [Trippe 2003]; TUT4 (Q5TAX3), TUT7 (Q5VYS8) (TUT4 (Q5TAX3): isoform Zcchc11, TUT4; TUT7 (Q5VYS8): isoform Zcchc6, TUT7) [Heo 2012, Thornton 2012]; TUT1 (F5H0R1), TUT4 (Q5TAX3), TUT7 (Q5VYS8) [Yashiro 2018]; TUT4 (Q5TAX3), TUT7 (Q5VYS8) [Kim 2020]; TUT4 (Q5TAX3) [Yamashita 2019]; TUT1 (F5H0R1) [Yamashita 2017]
Natural substrates and products in Homo sapiens: UTP + RNAn -> diphosphate + RNAn+1 (acts as a host factor to initiate RNA synthesis by poliovirus RNA polymerase in vitro) [Andrews 1986]; UTP + RNAn -> diphosphate + RNAn+1 (the enzyme mediates template-independent uridylylation at the 3'-end of RNAs) [Yashiro 2018]; UTP + miR-324n -> diphosphate + miR-324n+1 [Kim 2020]; UTP + miRNAn -> diphosphate + miRNAn+1 [Kim 2020]; UTP + precursor let-7 RNAn -> diphosphate + precursor let-7 RNAn+1 (the interaction between the Lin28:pre-let-7 complex and the N-terminal Lin28-interacting module of TUT4 is required for prelet-7 oligo-uridylylation by the C-terminal catalytic module of TUT4/7) [Yamashita 2019]; UTP + U6 snRNAn -> diphosphate + U6 snRNAn+1 (the enzyme builds or repairs the 3'-oligo-uridylylated tail of U6 snRNA) [Yamashita 2017]; UTP + mRNAn -> diphosphate + mRNAn+1 [Xu 2016]
Substrates and products in Homo sapiens: UTP + RNAn -> diphosphate + RNAn+1 (3'-poly(A) of virion RNA) [Andrews 1986]; UTP + RNAn -> diphosphate + RNAn+1 (specifically modifies the 3'-UMP terminal of mammalian U6 small nuclear RNA, i.e. snRNA, structural requirements and specificity, overview) [Trippe 2003]; ATP + (mRNA)n -> diphosphate + (mRNA)n+1 (i.e. total human mRNA) [Chung 2016]; ATP + 5'(ppp)-UGAGGUAGUAGGUUGUAUAGUU-3' -> diphosphate + 5'(ppp)-UGAGGUAGUAGGUUGUAUAGUUA-3' (i.e. triphosphorylated human let-7a-5p-3p) [Chung 2016]; ATP + 5'-UGAGGUAGUAGGUUGUAUAGUU-3' -> diphosphate + 5'-UGAGGUAGUAGGUUGUAUAGUUA-3' (i.e. unphosphorylated human let-7a-0P. Gld2 displays an 83fold preference of ATP over UTP) [Chung 2016]; CTP + 5'(pp)-UGAGGUAGUAGGUUGUAUAGUU-3' -> diphosphate + 5'(pp)-UGAGGUAGUAGGUUGUAUAGUUC-3' (i.e. diphosphorylated human let-7a-5p-2p) [Chung 2016]; GTP + miR-122 -> diphosphate + ? [Chung 2016]; human Gld2 is a bona fide adenylyltransferase with only weak activity toward other nucleotides. Gld2 is a promiscuous enzyme, with activity toward miRNA, pre-miRNA, and polyadenylated RNA substrates. Gld2 shows a clear preference for ATP in the presence of all four NTPs. Apo-Gld2 activity is restricted to adding single nucleotides and processivity likely relies on additional RNA-binding proteins [Chung 2016]; UTP + 5'(p)-UGAGGUAGUAGGUUGUAUAGUU-3' -> diphosphate + 5'(p)-UGAGGUAGUAGGUUGUAUAGUUU-3' (i.e. monophosphorylated human let-7a-5p. Gld2 displays an 83fold preference of ATP over UTP) [Chung 2016]; ATP + U6 small nuclear RNA -> ? (isoform TUT1 incorporates UMP more efficiently than AMP into U6 small nuclear RNA transcript ending with four uridines) [Yashiro 2018]; UTP + precursor let-7 RNA -> ? [Yashiro 2018]; UTP + U6 small nuclear RNA -> ? (isoform TUT1 incorporates UMP more efficiently than AMP into U6 small nuclear RNA transcript ending with four uridines) [Yashiro 2018]; UTP + precursor let-7a-1 RNAn -> diphosphate + precursor let-7a-1 RNAn+1 [Yamashita 2019]; the enzyme has no activity with ATP [Yamashita 2017]
Metals and ions in Homo sapiens: Mg2+ (dependent on) [Trippe 2003]; Zn2+ (contains zinc) [Yamashita 2019]; Mg2+ (required) [Yamashita 2017]
Activators (+) in Homo sapiens: Ionic strength (stimulates, e.g. 600 mM KCl) [Trippe 2003]
KM in Homo sapiens: 0.000228 mM for ATP (pH 8.0, 37°C) [Chung 2016]; 0.055 mM for CTP (pH 8.0, 37°C) [Chung 2016]; 0.169 mM for UTP (pH 8.0, 37°C) [Chung 2016]; 0.23 mM for GTP (pH 8.0, 37°C) [Chung 2016]; 0.000055 mM for U6 snRNAn (wild type enzyme, at pH 8.5 and 37°C) [Yamashita 2017]
kcat in Homo sapiens: 0.0000293 s-1 for ATP (pH 8.0, 37°C) [Chung 2016]; 0.000248 s-1 for UTP (pH 8.0, 37°C) [Chung 2016]; 0.000403 s-1 for GTP (pH 8.0, 37°C) [Chung 2016]; 0.000914 s-1 for CTP (pH 8.0, 37°C) [Chung 2016]; 0.061 s-1 for U6 snRNAn (wild type enzyme, at pH 8.5 and 37°C) [Yamashita 2017]
kcat/KM in Homo sapiens: 0.0015 mM-1 s-1 for UTP (pH 8.0, 37°C) [Chung 2016]; 0.0018 mM-1 s-1 for GTP (pH 8.0, 37°C) [Chung 2016]; 0.0166 mM-1 s-1 for CTP (pH 8.0, 37°C) [Chung 2016]; 0.128 mM-1 s-1 for ATP (pH 8.0, 37°C) [Chung 2016]
Function in Homo sapiens: physiological function (isoforms TUT7/ZCCHC6, TUT4/ZCCHC11, and TUT2/PAPD4/GLD2 are the terminal uridylyltransferases responsible for pre-miRNA mono-uridylation. The terminal uridylyl transferases act specifically on dsRNAs with a 1 nucleotide 3' overhang, thereby creating a 2 nucleotide 3' overhang. Depletion of terminal uridylyl transferases reduces let-7 microRNA levels and disrupts let-7 function. Although the let-7 suppressor, Lin28, induces inhibitory oligo-uridylation in embryonic stem cells, mono-uridylation occurs in somatic cells lacking Lin28 to promote let-7 biogenesis) [Heo 2012]; physiological function (isoforms Zcchc11 and Zcchc6 redundantly control let-7 biogenesis in embryonic stem cells) [Thornton 2012]; metabolism (isoform TUT1 catalyzes oligo-uridylylation of U6 small nuclear RNA, which catalyzes mRNA splicing. Oligo-uridylylation of U6 snRNA is required for U6 snRNA maturation, U4/U6-di-snRNP formation, and U6 snRNA recycling during mRNA splicing) [Yashiro 2018]; metabolism (isoform TUT4 catalyzes mono- or oligo-uridylylation of precursor let-7 (pre-let-7). Let-7 RNA is broadly expressed in somatic cells and regulates cellular proliferation and differentiation. Mono-uridylylation of pre-let-7 by TUT4 promotes subsequent Dicer processing to up-regulate let-7 biogenesis) [Yashiro 2018]; metabolism (isoform TUT7 catalyzes mono- or oligo-uridylylation of precursor let-7 (pre-let-7). Let-7 RNA is broadly expressed in somatic cells and regulates cellular proliferation and differentiation. Mono-uridylylation of pre-let-7 by TUT7 promotes subsequent Dicer processing to up-regulate let-7 biogenesis) [Yashiro 2018]; physiological function (isoform TUT4 uridylates pre-miR-324, resulting in alternative processing by DICER. The altered cleavage leads to selection of the 3p strand instead of the 5p strand. Perturbation of the miR-324 arm usage disrupts glioblastoma cell proliferation) [Kim 2020]; physiological function (isoform TUT7 uridylates pre-miR-324, resulting in alternative processing by DICER. The altered cleavage leads to selection of the 3p strand instead of the 5p strand. Perturbation of the miR-324 arm usage disrupts glioblastoma cell proliferation) [Kim 2020]; metabolism (the U6 snRNA-specific terminal uridylyltransferase is required for pre-mRNA splicing) [Yamashita 2017]
Localisation in Homo sapiens: cytoplasm [Yashiro 2018]; nucleus [Yashiro 2018]; cytosol [Xu 2016]
Source tissue in Homo sapiens: HeLa cell [Andrews 1986, Trippe 2003, Xu 2016]; HEK-293 cell [Thornton 2012]; brain (low activity) [Kim 2020]; glioblastoma cell (high activity) [Kim 2020]; HEK-293T cell [Kim 2020]; NCI-H1299 cell [Xu 2016]
Variants in Homo sapiens: C306A/C309A (the mutant does not oligo-uridylylate pre-let-7a-1 RNA in the presence of Lin28A) [Yamashita 2019]; H405A/K452A (the mutant shows reduced oligo-uridylylation of pre-let-7a-1 RNA in the presence of Lin28A compared to the wild type enzyme) [Yamashita 2019]; K321A/K324A (the mutant shows severely reduced oligo-uridylylation of pre-let-7a-1 RNA in the presence of Lin28A compared to the wild type enzyme) [Yamashita 2019]; K326A/R327A (the mutant shows severely reduced oligo-uridylylation of pre-let-7a-1 RNA in the presence of Lin28A compared to the wild type enzyme) [Yamashita 2019]; K329A/K330A (the mutant shows strongly reduced oligo-uridylylation of pre-let-7a-1 RNA in the presence of Lin28A compared to the wild type enzyme) [Yamashita 2019]; R669A/R670A (the mutant shows strongly reduced oligo-uridylylation of pre-let-7a-1 RNA in the presence of Lin28A compared to the wild type enzyme) [Yamashita 2019]; R779A/R783A (the mutations reduce the RNA-binding and uridylylation activities of the enzyme) [Yamashita 2017]; R871A/K874A (the mutations reduce the RNA-binding activity of the enzyme) [Yamashita 2017]
Subunits in Homo sapiens: x * 115000, U6-TUTase, SDS-PAGE [Trippe 2003]; a single C2H2-type zinc finger domain of Zcchc11 is responsible for the functional interaction with pluripotency factor Lin28. Lin28 uses terminal uridylyltransferases Zcchc11 and Zcchc6 to control let-7 expression and has important implications for stem cell biology as well as cancer [Thornton 2012]
Molecular weight in Homo sapiens: 68000 Da (gel filtration) [Andrews 1986]; 115000 Da (x * 115000, U6-TUTase, SDS-PAGE) [Trippe 2003]
pH optimum in Homo sapiens: 7.9 (assay at) [Trippe 2003]
Temperature optimum in Homo sapiens: 30 °C (assay at) [Trippe 2003]
Storage in Homo sapiens: -70°C, 25% glycerol, stable [Andrews 1986]; 4°C, does not tolerate more than several h at [Andrews 1986]
Crystal structure in Homo sapiens: Lin28-interacting module of TUT4, sitting drop vapor diffusion method, using 100 mM HEPES-NaOH, pH 7.0, 20% (w/v) PEG3350, 3% (v/v) 2-methyl-2,4-pentanediol, 200mM ammonium citrate, and 3% (w/v) 1,5 diaminopentane dihydrochloride [Yamashita 2019]; apoenzyme and enzyme in complex with UTP or ATP, hanging drop vapor diffusion method, using 13-15% (w/v) PEG3350 as the precipitant [Yamashita 2017]
Cloning in Homo sapiens: expression in HEK-293 cell [Heo 2012]; expressed in Escherichia coli BL21(DE3) cells [Yamashita 2019, Yamashita 2017]
Purification in Homo sapiens: 2400fold to near homogeneity [Andrews 1986]; partial purification of U6 snRNA specific enzyme form via chromatography on a U6 snRNA affinity resin, separation from unspecific enzyme form [Trippe 2003]; Ni-NTA agarose column chromatography, HiTrap heparin column chromatography and Superdex 200 gel filtration [Yamashita 2019, Yamashita 2017]
Application in Homo sapiens: medicine (a single C2H2-type zinc finger domain of Zcchc11 is responsible for the functional interaction with pluripotency factor Lin28. Lin28 uses terminal uridylyltransferases Zcchc11 and Zcchc6 to control let-7 expression and has important implications for stem cell biology as well as cancer) [Thornton 2012]; medicine (pluripotency factor Lin28 uses terminal uridylyltransferases Zcchc11 and Zcchc6 to control let-7 expression and has important implications for stem cell biology as well as cancer) [Thornton 2012]
Names used in Homo sapiens: U6-TUTase (U6 snRNA-specific terminal uridylyltransferase) [Trippe 2003]; TUT4 [Thornton 2012]; TUT7 [Thornton 2012]; TUTase [Thornton 2012, Yashiro 2018, Xu 2016]; Zcchc11 [Thornton 2012]; ZCCHC6 [Thornton 2012]; GLD2 [Chung 2016]; TUT2 [Chung 2016]; terminal uridylyltransferase [Yashiro 2018, Kim 2020, Yamashita 2019]; TUT1 (isoform) [Yashiro 2018]; TUT4 (isoform) [Yashiro 2018, Kim 2020, Yamashita 2019]; TUT7 (isoform) [Yashiro 2018, Kim 2020]; TUT1 [Yamashita 2017]; TUTase6 [Yamashita 2017]; U6 snRNA-specific terminal uridylyltransferase [Yamashita 2017]; terminal uridylyl transferase [Xu 2016]

Protein in Leishmania tarentolae: UC strain [Bakalara 1989]; studied in [Aphasizhev 2002, Aphasizhev 2007, Aphasizhev 2008]
Natural substrates and products in Leishmania tarentolae: enzyme interacts with a minor fraction of total RNA ligase [Aphasizhev 2002]; post-transcriptional uridylylation of guide RNAs by RNA editing TUTase 1 or RET1, a multi-functional RNA processing enzyme, and U-insertion mRNA editing by RNA editing TUTase 2 or RET2, biological functions of TUT isozymes, RNA processing in mitochondria of trypanosomes, detailed overview [Aphasizhev 2008]
Substrates and products in Leishmania tarentolae: UTP + RNAn -> diphosphate + RNAn+1 [Bakalara 1989, Aphasizhev 2007]; ATP + RNAn -> diphosphate + RNAn+1 (low activity) [Aphasizhev 2002]; CTP + RNAn -> diphosphate + RNAn+1 [Aphasizhev 2002]; GTP + RNAn -> diphosphate + RNAn+1 (about 50% of the activity with UTP, prefers Mn2+ as divalent cation) [Aphasizhev 2002]; UTP + RNAn -> diphosphate + RNAn+1 (RNA substrate specificity, overview) [Aphasizhev 2002]; UTP recognition mechanism, overview. The NTD-CTD bi-domain catalytic modules shared by TUTases and non-canonical poly(A) polymerases, ncPAPs, are quite promiscuous in NTP binding, NTP selectivity of TUTase-like catalytic modules, RNA specificity, overview [Aphasizhev 2008]
Metals and ions in Leishmania tarentolae: Mg2+ (required) [Aphasizhev 2002]; Mn2+ (requires Mn2+ or Mg2+) [Aphasizhev 2002]; Mn2+ (selectively inhibits the distributive activity of the enzyme) [Aphasizhev 2002]; Mn2+ (when GTP, CTP, or ATP are used as substrates, Mn2+ is more effective than Mg2+) [Aphasizhev 2002]; Mg2+ (assay with 10 mM Mg2+) [Aphasizhev 2007]
Inhibitors (-) in Leishmania tarentolae: heparin (complete inhibition of solubilized enzyme) [Bakalara 1989]; brRNA (inhibits the number of added residues) [Aphasizhev 2002]
Specific activity in Leishmania tarentolae: 6.67 µmol/min/mg (purified enzyme) [Aphasizhev 2002]; 8.2 µmol/min/mg (purified recombinant enzyme) [Aphasizhev 2002]
Localisation in Leishmania tarentolae: mitochondrion [Bakalara 1989, Aphasizhev 2002, Aphasizhev 2007]; mitochondrion (RET1) [Aphasizhev 2008]
Source tissue in Leishmania tarentolae: trypanosomoid form [Aphasizhev 2008]
Subunits in Leishmania tarentolae: homotetramer [Aphasizhev 2007]; tetramer (4 * 140000, TUT1) [Aphasizhev 2008]
Molecular weight in Leishmania tarentolae: 135000 Da (native PAGE) [Aphasizhev 2002]; 140000 Da (4 * 140000, TUT1) [Aphasizhev 2008]
pH optimum in Leishmania tarentolae: 6.8 (assay at) [Bakalara 1989]; 8 (assay at) [Aphasizhev 2007]
Temperature optimum in Leishmania tarentolae: 27 °C (assay at) [Bakalara 1989, Aphasizhev 2007]
Stability in Leishmania tarentolae: protein is stable at -20°C for several months [Aphasizhev 2007]
Cloning in Leishmania tarentolae: DNA sequence determination, gene is located on chromosome 9, expression as His-tagged protein in Escherichia coli [Aphasizhev 2002]; expression in Escherichia coli BL21(DE3) Codon Plus RIL, use of strains bearing additional tRNAs for expression of genes with G-rich codons is essential for RET1 expression [Aphasizhev 2007]; phylogenetic analysis, sequence comparison and signature motifs, overview [Aphasizhev 2008]
Purification in Leishmania tarentolae: homogenous RET1 is purified from an enriched mitochondrial fraction of Leishmania tarentolae by a series of chromatographic steps: affinity chromatography (polyU Sepharose 4B), anion-exchange chromatography (Poros 20 HQ 46/100 column), gel filtration (Superose 12 and Superose 6 columns) and hydrophobic interactions chromatography (Phenyl Superose column) [Aphasizhev 2007]; recombinant RET1 from Leishmania tarentolae is purified by cation-exchange resin (Sepharose S Fast Flow), metal affinity chromatography (Talon metal affinity column), anion-exchange chromatography (Mono Q 5/5 column), expected yield: 0.2-0.5 mg/liter [Aphasizhev 2007]
Names used in Leishmania tarentolae: enzyme is a member of the DNA polymerase beta nucleotidyltransferase superfamily [Aphasizhev 2002]; RET1 [Aphasizhev 2007, Aphasizhev 2008]; terminal RNA uridylyltransferase [Aphasizhev 2007]; TUTase [Aphasizhev 2007, Aphasizhev 2008]; the enzyme belongs to a large enzyme superfamily typified by DNA polymerase beta [Aphasizhev 2008]; TUT1 [Aphasizhev 2008]

Protein in Drosophila melanogaster: Tailor (Q9VI58) [Reimao-Pinto 2015, Kroupova 2019, Cheng 2019]
Natural substrates and products in Drosophila melanogaster: UTP + RNAn -> diphosphate + RNAn+1 [Kroupova 2019]; UTP + miR-1003 RNAn -> diphosphate + miR-1003 RNAn+1 [Cheng 2019]; UTP + RNAn -> diphosphate + RNAn+1 (the enzyme exhibits an intrinsic preference for RNA substrates ending in 3'G) [Cheng 2019]
Substrates and products in Drosophila melanogaster: UTP + RNAn -> diphosphate + RNAn+1 (product: enzyme preferentially uridylates mirtron hairpins) [Reimao-Pinto 2015]; the enzyme exhibits significantly higher tailing efficiency for substrates with a 3'-terminal G or U [Kroupova 2019]; UTP + miR-1003-3p-G -> ? (22-nt single stranded RNA oligonucleotide derived from the miR-1003 stem-loop) [Kroupova 2019]; UTP + 5'-Cy5-GUGGGUAUCUGGGAGAUUACAUAUUCACAG-3' -> ? [Cheng 2019]; UTP + 5-Cy5-CAUAUUCACAG-3' -> ? [Cheng 2019]; UTP + mirtronRNAn -> diphosphate + mirtronRNAn+1 (the enzyme preferentially catalyzes the uridylation of mirtronRNAs ending in 3'G and 3'U) [Cheng 2019]
Metals and ions in Drosophila melanogaster: Mg2+ (2 mM used in assay conditions) [Kroupova 2019]; Mg2+ (required) [Cheng 2019]
Function in Drosophila melanogaster: physiological function (isoform Tailor preferentially uridylates mirtron hairpins, thereby impeding the production of non-canonical microRNAs. Mirtron selectivity is explained by primary sequence specificity of Tailor, selecting substrates ending with a 3'-guanosine. In contrast to mirtrons, conserved Drosophila precursor micro-RNAs are significantly depleted in 3'-guanosine, thereby escaping regulatory uridylation. Cytoplasmic Tailor is required for miRNA uridylation and normal fertility in flies) [Reimao-Pinto 2015]; metabolism (the enzyme plays a crucial role as the repressor in the biogenesis pathway of splicing-derived mirtron pre-miRNAs) [Cheng 2019]
Localisation in Drosophila melanogaster: cytoplasm [Reimao-Pinto 2015]
Variants in Drosophila melanogaster: D280A (the mutation abrogates enzyme activity) [Kroupova 2019]; Q519A (the activity of the mutant is reduced compared to the wild type enzyme. The mutant tails 3'-G, 3'-A and 3'-C substrates with comparable efficiencies) [Kroupova 2019]; R327A (the activity of the mutant is reduced compared to the wild type enzyme. The mutant shows clear abrogation of the 3'-G specificity, whereby the 3'-G substrate is uridylated less readily than the 3'-U, 3'-A and 3'-C substrates) [Kroupova 2019]; R327K (the activity of the mutant is reduced compared to the wild type enzyme but the mutant shows selectivity for 3'-G and 3'-U RNA substrates, similar to the wild type enzyme) [Kroupova 2019]; H294A (the enzymatic activity of the mutant is reduced by about 61% as compared to the wild type enzyme) [Cheng 2019]; N347A (the uridylation efficiency of the mutant is reduced dramatically to about 7% when compared with that of wild type enzyme) [Cheng 2019]; R295A (the enzymatic activity of the mutant is reduced by about 84% as compared to the wild type enzyme) [Cheng 2019]; R295K (the enzymatic activity of the mutant is reduced by about 80% as compared to the wild type enzyme) [Cheng 2019]; R327A (the uridylation efficiency of the mutant is reduced dramatically to about 4% when compared with that of wild type enzyme) [Cheng 2019]; R327K (the uridylation efficiency of the mutant is reduced dramatically to about 4% when compared with that of wild type enzyme) [Cheng 2019]; V328I (the mutation barely affects the enzyme's binding with RNA substrate and also exhibits a obvious reduction in uridylation efficiency as compared to the wild type enzyme) [Cheng 2019]; V328L (the mutation entirely abolishes the enzyme's catalytic activity for truncated miR-1003 bearing 3'G. The mutation barely affects the enzyme's binding with RNA substrate) [Cheng 2019]; V328R (the mutation entirely abolishes the enzyme's catalytic activity for truncated miR-1003 bearing 3'G. The mutation barely affects the enzyme's binding with RNA substrate) [Cheng 2019]
Crystal structure in Drosophila melanogaster: enzyme bound to uridine-5'-[(alpha,beta)-imido]triphosphate, hanging drop vapor diffusion method, using 20% (v/v) glycerol ethoxylate. Enzyme bound to GpU, sitting drop vapor diffusion method, using 30% (v/v) glycerol ethoxylate and 60 mM sodium malonate, pH 7.0. Enzyme bound to CACAGU, hanging drop vapor diffusion method, using 35% (v/v) glycerol ethoxylate and 75 mM sodium malonate, pH 7.0. Enzyme bound to U6 RNA, sitting drop vapor diffusion method, using 35% (v/v) glycerol ethoxylate and 90 mM sodium malonate, pH 7.0 [Kroupova 2019]; enzyme residues 202-560 and enzyme in complex with RNA stretches 5 -AGU-3 and 5 -AGUU-3 , sitting drop vapor diffusion method, using 0.1 M Tris-HCl, pH 8.4, 50 mM NaCl, 0.2 M lithium sulfate monohydrate and 15% (w/v) PEG3350 [Cheng 2019]
Cloning in Drosophila melanogaster: expressed in Sf9 insect cells [Kroupova 2019]; expressed in Escherichia coli Gold (DE3) cells [Cheng 2019]
Purification in Drosophila melanogaster: Ni-NTA resin column chromatography and Superdex 200 gel filtration [Kroupova 2019]; Ni-NTA column chromatography, HiTrap heparin column chromatography and Superdex 200 gel filtration [Cheng 2019]
Names used in Drosophila melanogaster: terminal uridylyltransferase Tailor [Reimao-Pinto 2015]; TNTase CG1091 [Reimao-Pinto 2015]; 3' terminal uridylyl transferase [Kroupova 2019]; Tailor [Kroupova 2019, Cheng 2019]; TUTase [Kroupova 2019, Cheng 2019]; terminal uridylyl transferase [Cheng 2019]

Protein in Arabidopsis thaliana: URT1 (O64642) [Sement 2013]; URT1 (O64642), HESO1 (Q5XET5) [Tu 2015]; URT1 (O64642) (URT1) [Zhu 2020]
Natural substrates and products in Arabidopsis thaliana: UTP + mRNAn -> diphosphate + mRNAn+1 (for mRNA, URT1 is the main enzyme to uridylate the majority of mRNA and repairs their deadenylated ends to restore the binding site for poly(A) binding protein. Enzyme HESO1, on the other hand, targets mostly the mRNAs with very short oligo(A) tails and fails in fulfilling the same task) [Zhu 2020]
Substrates and products in Arabidopsis thaliana: enzyme shows strong preference for uridine and a distributive activity for the first added nucleotides. URT1 uridylates oligoadenylated mRNAs [Sement 2013]; UTP + RNAn -> diphosphate + RNAn+1 [Sement 2013]; HESO1 exhibits nucleotidyl transferase activity on methylated miRNA in vitro. HESO1 has a clear preference for miR158A-U. miR158A-G is the second most preferred substrate [Tu 2015]; URT1 exhibits nucleotidyl transferase activity on unmethylated miRNA in vitro. URT1 shows a strong preference for miR158 ending in A, miR158A-C, miR158A-G, and miR158A-U are similarly used by URT1 [Tu 2015]; UTP + miR158an -> diphosphate + miR158an+1 (miR158a has the sequence 5'-Cy5-UCCCAAAUGUAGACAAAGCA-3') [Zhu 2020]; UTP + miRNAn -> diphosphate + miRNAn+1 (the enzyme URT1 plays a redundant but important role in miRNA uridylation when HESO1 is absent) [Zhu 2020]; UTP + mRNAn -> diphosphate + mRNAn+1 (for mRNA, URT1 is the main enzyme to uridylate the majority of mRNA (70-80%) and repairs their deadenylated ends to restore the binding site for poly(A) binding protein. Enzyme HESO1, on the other hand, targets mostly the mRNAs with very short oligo(A) tails and fails in fulfilling the same task) [Zhu 2020]
Metals and ions in Arabidopsis thaliana: Mg2+ (10 mM used in assay conditions) [Zhu 2020]
Function in Arabidopsis thaliana: physiological function (oligo(A)-tailed mRNAs are uridylated by the cytosolic UTP:RNA uridylyltransferase URT1, and URT1 has no major impact on mRNA degradation rates. In absence of uridylation, oligo(A) tails are trimmed, indicating that uridylation protects oligoadenylated mRNAs from 3'-ribonucleolytic attacks. URT1 mutants display an increase in 3'-truncated transcripts) [Sement 2013]; physiological function (isoform HESO1, which uridylates most unmethylated miRNAs in vivo, and isoform URT1 which exhibits nucleotidyl transferase activity on unmethylated miRNA, prefer substrates with different 3'-end nucleotides in vitro and act cooperatively to tail different forms of the same miRNAs in vivo. Both HESO1 and URT1 exhibit nucleotidyl transferase activity on AGO1-bound miRNAs. Although the enzymes are able to add long tails to AGO1-bound miRNAs, the tailed miRNAs remain associated with AGO1. Tailing of AGO1-bound miRNA165/6 drastically reduces the slicing activity of AGO1-miR165/6) [Tu 2015]; physiological function (URT1 is the single most predominant nucleotidyl transferase that tails miRNAs. URT1 and isoform HESO1, which uridylates most unmethylated miRNAs in vivo, prefer substrates with different 3'-end nucleotides in vitro and act cooperatively to tail different forms of the same miRNAs in vivo. Both HESO1 and URT1 exhibit nucleotidyl transferase activity on AGO1-bound miRNAs. Although the enzymes are able to add long tails to AGO1-bound miRNAs, the tailed miRNAs remain associated with AGO1. Tailing of AGO1-bound miRNA165/6 drastically reduces the slicing activity of AGO1-miR165/6. Monouridylation of miR171a by URT1 endows the miRNA the ability to trigger the biogenesis of secondary siRNAs) [Tu 2015]
Localisation in Arabidopsis thaliana: cytosol [Sement 2013]
Variants in Arabidopsis thaliana: D491A/D493A (complete loss of activity) [Sement 2013]; D547A (catalytically dead mutant) [Zhu 2020]
Crystal structure in Arabidopsis thaliana: mutant enzyme D547A, sitting drop vapor diffusion method, using 0.1 M HEPES, pH 7.5, 10% (w/v) PEG 6000 and 5% (w/v) 2-methyl-2,4-pentanediol [Zhu 2020]
Cloning in Arabidopsis thaliana: expressed in Escherichia coli Gold (DE3) cells [Zhu 2020]
Purification in Arabidopsis thaliana: Ni-NTA column chromatography and Superdex 200 gel filtration [Zhu 2020]
Names used in Arabidopsis thaliana: At2g45620 [Sement 2013]; URT1 [Sement 2013, Tu 2015, Zhu 2020]; HESO1 [Tu 2015, Zhu 2020]; UTP:RNA uridylyltransferase 1 [Tu 2015]; terminal uridylyl transferase [Zhu 2020]; TUTase [Zhu 2020]; UTP: RNA uridylyltransferase [Zhu 2020]

Protein in Schizosaccharomyces pombe: studied in [George 2020, Chung 2019]
Natural substrates and products in Schizosaccharomyces pombe: UTP + sgRNAn -> diphosphate + sgRNAn+1 [George 2020]
Substrates and products in Schizosaccharomyces pombe: AMUTP + 5'-FAM-labeled RNA -> ? [George 2020]; APUTP + 5'-FAM-labeled RNA -> ? [George 2020]; ATUTP + 5'-FAM-labeled RNA -> ? [George 2020]; UTP + 5'-FAM-labeled RNA -> ? [George 2020]; UTP + miRNAn -> diphosphate + miRNAn+1 [Chung 2019]; UTP + mRNAn -> diphosphate + mRNAn+1 [Chung 2019]; UTP + poly(A) tail mimic RNAn -> diphosphate + poly(A) tail mimic RNAn+1 [Chung 2019]; UTP + pre-miRNAn -> diphosphate + pre-miRNAn+1 [Chung 2019]; UTP + tRNAn -> diphosphate + tRNAn+1 [Chung 2019]
Metals and ions in Schizosaccharomyces pombe: Mg2+ (10 mM used in assay conditions) [George 2020]
Function in Schizosaccharomyces pombe: malfunction (enzyme deletion increases sensitivity to protein misfolding stress) [Chung 2019]; metabolism (the enzyme uridylates polyadenylated mRNAs to trigger Lsm1-7-mediated decapping of the RNA 5'-end and subsequent degradation by the U-specific exonuclease Dis3L2) [Chung 2019]
Localisation in Schizosaccharomyces pombe: cytoplasm [George 2020]
Cloning in Schizosaccharomyces pombe: expressed in Escherichia coli BL21 Codon Plus cells [Chung 2019]
Purification in Schizosaccharomyces pombe: Ni-NTA resin column chromatography and Superdex 200 gel filtration [Chung 2019]
Names used in Schizosaccharomyces pombe: Cid1 [George 2020, Chung 2019]; terminal uridylyltransferase [George 2020, Chung 2019]; TUTase [George 2020, Chung 2019]; caffeine-induced death suppressor protein 1 [Chung 2019]

References:
[Bakalara 1989] Bakalara, N.; Simpson, A.M.; Simpson, L. The Leishmania kinetoplast-mitochondrion contains terminal uridylyltransferase and RNA ligase activities (1989), J. Biol. Chem., 264, 18679-18686.
[Andrews 1986] Andrews, N.C.; Baltimore, D. Purification of a terminal uridylyltransferase that acts as host factor in the in vitro poliovirus replicase reaction (1986), Proc. Natl. Acad. Sci. USA, 83, 221-225.
[Aphasizhev 2002] Aphasizhev, R.; Sbicego, S.; Peris, M.; Jang, S.H.; Aphasizheva, I.; Simpson, A.M.; Rivlin, A.; Simpson, L. Trypanosome mitochondrial 3' terminal uridylyl transferase (TUTase): the key enzyme in U-insertion/deletion RNA editing (2002), Cell, 108, 637-648.
[Trippe 2003] Trippe, R.; Richly, H.; Benecke, B.J. Biochemical characterization of a U6 small nuclear RNA-specific terminal uridylyltransferase (2003), Eur. J. Biochem., 270, 971-980.
[Aphasizhev 2007] Aphasizhev, R.; Aphasizheva, I. RNA editing uridylyltransferases of trypanosomatids (2007), Methods Enzymol., 424, 55-73.
[Aphasizhev 2008] Aphasizhev, R.; Aphasizheva, I. Terminal RNA uridylyltransferases of trypanosomes (2008), Biochim. Biophys. Acta, 1779, 270-280.
[Heo 2012] Heo, I.; Ha, M.; Lim, J.; Yoon, M.; Park, J.; Kwon, S.; Chang, H.; Kim, V. Mono-uridylation of pre-microRNA as a key step in the biogenesis of group II let-7 microRNAs (2012), Cell, 151, 521-532.
[Thornton 2012] Thornton, J.E.; Chang, H.M.; Piskounova, E.; Gregory, R.I. Lin28-mediated control of let-7 microRNA expression by alternative TUTases Zcchc11 (TUT4) and Zcchc6 (TUT7) (2012), RNA, 18, 1875-1885.
[Reimao-Pinto 2015] Reimao-Pinto, M.M.; Ignatova, V.; Burkard, T.R.; Hung, J.H.; Manzenreither, R.A.; Sowemimo, I.; Herzog, V.A.; Reichholf, B.; Farina-Lopez, S.; Ameres, S.L. Uridylation of RNA hairpins by tailor confines the emergence of microRNAs in Drosophila (2015), Mol. Cell, 59, 203-216.
[Sement 2013] Sement, F.M.; Ferrier, E.; Zuber, H.; Merret, R.; Alioua, M.; Deragon, J.M.; Bousquet-Antonelli, C.; Lange, H.; Gagliardi, D. Uridylation prevents 3 trimming of oligoadenylated mRNAs (2013), Nucleic Acids Res., 41, 7115-7127.
[Tu 2015] Tu, B.; Liu, L.; Xu, C.; Zhai, J.; Li, S.; Lopez, M.A.; Zhao, Y.; Yu, Y.; Ramachandran, V.; Ren, G.; Yu, B.; Li, S.; Meyers, B.C.; Mo, B.; Chen, X. Distinct and cooperative activities of HESO1 and URT1 nucleotidyl transferases in microRNA turnover in Arabidopsis (2015), PLoS Genet., 11, e1005119.
[Chung 2016] Chung, C.Z.; Jo, D.H.; Heinemann, I.U. Nucleotide specificity of the human terminal nucleotidyltransferase Gld2 (TUT2) (2016), RNA, 22, 1239-1249.
[Zhu 2020] Zhu, L.; Hu, Q.; Cheng, L.; Jiang, Y.; Lv, M.; Liu, Y.; Li, F.; Shi, Y.; Gong, Q. Crystal structure of Arabidopsis terminal uridylyl transferase URT1 (2020), Biochem. Biophys. Res. Commun., 524, 490-496 .
[Yashiro 2018] Yashiro, Y.; Tomita, K. Function and regulation of human terminal uridylyltransferases (2018), Front. Genet., 9, 538 .
[George 2020] George, J.T.; Azhar, M.; Aich, M.; Sinha, D.; Ambi, U.B.; Maiti, S.; Chakraborty, D.; Srivatsan, S.G. Terminal uridylyl transferase mediated site-directed access to clickable chromatin employing CRISPR-dCas9 (2020), J. Am. Chem. Soc., 142, 13954-13965 .
[Kim 2020] Kim, H.; Kim, J.; Yu, S.; Lee, Y.Y.; Park, J.; Choi, R.J.; Yoon, S.J.; Kang, S.G.; Kim, V.N. A mechanism for microRNA arm switching regulated by uridylation (2020), Mol. Cell, 78, 1224-1236 .
[Yamashita 2019] Yamashita, S.; Nagaike, T.; Tomita, K. Crystal structure of the Lin28-interacting module of human terminal uridylyltransferase that regulates let-7 expression (2019), Nat. Commun., 10, 1960 .
[Yamashita 2017] Yamashita, S.; Takagi, Y.; Nagaike, T.; Tomita, K. Crystal structures of U6 snRNA-specific terminal uridylyltransferase (2017), Nat. Commun., 8, 15788 .
[Kroupova 2019] Kroupova, A.; Ivascu, A.; Reimao-Pinto, M.M.; Ameres, S.L.; Jinek, M. Structural basis for acceptor RNA substrate selectivity of the 3 terminal uridylyl transferase Tailor (2019), Nucleic Acids Res., 47, 1030-1042 .
[Chung 2019] Chung, C.; Jaramillo, J.; Ellis, M.; Bour, D.; Seidl, L.; Jo, D.; Turk, M.; Mann, M.; Bi, Y.; Haniford, D.; Duennwald, M.; Heinemann, I. RNA surveillance by uridylation-dependent RNA decay in Schizosaccharomyces pombe (2019), Nucleic Acids Res., 47, 3045-3057 .
[Cheng 2019] Cheng, L.; Li, F.; Jiang, Y.; Yu, H.; Xie, C.; Shi, Y.; Gong, Q. Structural insights into a unique preference for 3 terminal guanine of mirtron in Drosophila TUTase Tailor (2019), Nucleic Acids Res., 47, 495-508 .
[Xu 2016] Xu, K.; Lin, J.; Zandi, R.; Roth, J.A.; Ji, L. MicroRNA-mediated target mRNA cleavage and 3-uridylation in human cells (2016), Sci. Rep., 6, 30242 .